Class: enzyme

Ligands:
1. aloxistatin (inhibitor, inhibition; pIC50 6.0; human; PMID 17535802)
2. compound 1 [PMID: 11425539] (inhibitor, inhibition; pIC50 9.4; human; PMID 11425539)
3. compound 4g [PMID: 22595175] (inhibitor, inhibition; pIC50 4.8; human; PMID 22595175)

Target: cathepsin G
Family: S1: Chymotrypsin
Genes: human CTSG; mouse Ctsg; rat Ctsg